Ubiquinone biosynthesis in Bartonella henselae (strain ATCC 49882 / DSM 28221 / CCUG 30454 / Houston 1) (Rochalimaea henselae)

Class: Cofactor biosynthesis

Member: Probable chorismate pyruvate-lyase, gene ubiC (BH11580), UniProt Q6G5M1, EC 4.1.3.40
  chorismate = 4-hydroxybenzoate + pyruvate [RHEA:16505]
  Location: Cytoplasm
  Function: Removes the pyruvyl group from chorismate, with concomitant aromatization of the ring, to provide 4-hydroxybenzoate (4HB) for the ubiquinone pathway.
  Evidence for the pathway: by sequence model
Member: Ubiquinone/menaquinone biosynthesis C-methyltransferase UbiE, gene ubiE (BH00400), UniProt Q6G577, EC 2.1.1.163, 2.1.1.201
  a 2-demethylmenaquinol + S-adenosyl-L-methionine = a menaquinol + S-adenosyl-L-homocysteine + H(+) [RHEA:42640]
  a 2-methoxy-6-(all-trans-polyprenyl)benzene-1,4-diol + S-adenosyl-L-methionine = a 5-methoxy-2-methyl-3-(all-trans-polyprenyl)benzene-1,4-diol + S-adenosyl-L-homocysteine + H(+) [RHEA:28286]
  Evidence for the pathway: by sequence model
Member: Ubiquinone biosynthesis O-methyltransferase, gene ubiG (BH04020), UniProt Q6G5K3, EC 2.1.1.222, 2.1.1.64
  a 3-demethylubiquinol + S-adenosyl-L-methionine = a ubiquinol + S-adenosyl-L-homocysteine + H(+) [RHEA:44380]
  a 3-(all-trans-polyprenyl)benzene-1,2-diol + S-adenosyl-L-methionine = a 2-methoxy-6-(all-trans-polyprenyl)phenol + S-adenosyl-L-homocysteine + H(+) [RHEA:31411]
  Function: O-methyltransferase that catalyzes the 2 O-methylation steps in the ubiquinone biosynthetic pathway.
  Evidence for the pathway: by sequence model
